Trpm2 (MGI:MGI:1351901)
Organism: Mus musculus
Type: Gene Ontology causal activity model

Annotated activities:
- Trpm2 has manganese ion transmembrane transporter activity [PMID 11804595]
- Trpm2 acts causally upstream of or within manganese ion transport [PMID 11804595]
- Trpm2 acts causally upstream of or within response to hydroperoxide [PMID 11804595]
Other statements:
- Trpm2 (located in plasma membrane) [PMID 11804595]